L-proline biosynthesis in Vibrio atlanticus (strain LGP32) (Vibrio splendidus (strain Mel32))

Class: Amino-acid biosynthesis

Sub-pathway: L-glutamate 5-semialdehyde from L-glutamate
Step 2 of 2: Gamma-glutamyl phosphate reductase, gene proA (VS_2415), UniProt B7VJB0, EC 1.2.1.41
  L-glutamate 5-semialdehyde + phosphate + NADP(+) = L-glutamyl 5-phosphate + NADPH + H(+) [RHEA:19541]
  Location: Cytoplasm
  Evidence for the pathway: by sequence model
